Compound: Cinnamaldehyde
KEGG compound C00903

Properties:
  Formula: C9H8O
  Exact mass: 132.0575
  Mol weight: 132.16

Reactions:
  Cinnamaldehyde + CoA + NADP+ <=> Cinnamoyl-CoA + NADPH + H+ (R02506, EC 1.2.1.44)
  Cinnamaldehyde + NADPH + H+ <=> Cinnamyl alcohol + NADP+ (R03054, EC 1.1.1.195)

Pathways:
  Phenylpropanoid biosynthesis (map00940)
  Biosynthesis of plant secondary metabolites (map01060)
  Metabolic pathways (map01100)
  Biosynthesis of secondary metabolites (map01110)
  Inflammatory mediator regulation of TRP channels (map04750)

Classification:
  Phytochemical compounds > Phenylpropanoids > Monolignols > Others

Cross-references:
  CAS: 104-55-2
  PubChem: 4158
  ChEBI: 16731
  KNApSAcK: C00002725 C00035187
  PDB-CCD: 9Y6[PDBj]
  J-GLOBAL: J2.850I
